Curated chemical-gene interactions, Comparative Toxicogenomics Database
Organism: Homo sapiens

The compound results in decreased activity of protein:
- FLT3 (PMID 21980431)

Interactions in context:
- FLT3 protein results in decreased susceptibility to the compound (PMID 21980431)

Compound: HG-7-85-01 compound (MeSH C552521)
